5 reactions in ModelSEED biochemistry, ordered through shared intermediates.

1. N2-Acetyl-L-ornithine amidohydrolase (rxn00469): H2O + N-Acetylornithine <=> Acetate + Ornithine. EC 3.5.1.14, 3.5.1.16
2. N2-Acetyl-L-ornithine:2-oxoglutarate aminotransferase (rxn01637): 2-Oxoglutarate + N-Acetylornithine <=> L-Glutamate + 2-Acetamido-5-oxopentanoate. EC 2.6.1.11
3. acetyl-CoA:L-glutamate N-acetyltransferase (rxn00192): Acetyl-CoA + L-Glutamate <=> CoA + H+ + N-Acetyl-L-glutamate. EC 2.3.1.1; dG'0 -7.5 +/- 1.7 kcal/mol (dGPredictor)
4. ATP:N-acetyl-L-glutamate 5-phosphotransferase (rxn01917): ATP + N-Acetyl-L-glutamate <=> ADP + n-acetylglutamyl-phosphate. EC 2.7.2.8; dG'0 7.6 +/- 0.8 kcal/mol (eQuilibrator)
5. N-acetyl-L-glutamate-5-semialdehyde:NADP+ 5-oxidoreductase (phosphrylating) (rxn02465): NADP + Phosphate + 2-Acetamido-5-oxopentanoate <=> NADPH + H+ + n-acetylglutamyl-phosphate. EC 1.2.1.38; dG'0 2.7 +/- 0.4 kcal/mol (eQuilibrator)

These steps belong to the MetaCyc pathway L-ornithine biosynthesis I.
Classes: L-Ornithine Biosynthesis; L-arginine Biosynthesis; Amine and Polyamine Biosynthesis; Other Amino Acid Biosynthesis; Proteinogenic Amino Acid Biosynthesis; Amino Acid Biosynthesis
Contained in: L-arginine biosynthesis I (via L-ornithine); superpathway of arginine and polyamine biosynthesis